MLL5: innate immunity interactions
Curated in InnateDB. Organism: Homo sapiens.

- E2F1 phsically associates with MLL5 gene (physical association; MLL5 DNA). chromatin immunoprecipitation assay, epithelial cell, cervical cancer cell line, PMID 24912499